MNXR203226: reaction in the MetaNetX namespace

Reaction: a sialoglycoconjugate + acetate = an Ac-O-9-sialoglycoconjugate + H2O
Not balanced or not checked.

The same reaction in each source database:
- Rhea 80763: an Ac-O-9-sialoglycoconjugate + H2O = a sialoglycoconjugate + acetate + H(+)
